# ghi, ghiberti (Drosophila melanogaster)

Lipid-related gene in the LIPID MAPS Proteome Database (LMP008950). Gene ID 317833. UniProt Q8IQC4.

Synonyms: CG32038; Dmel\CG32038; fro
Map Location: 67B7-67B7
GO function: transferase activity, transferring acyl groups (IEA)
GO process: actomyosin contractile ring contraction (IMP); imaginal disc-derived wing morphogenesis (IMP); meiosis I cytokinesis (IMP); meiosis II cytokinesis (IMP); meiotic spindle stabilization (IMP); sphingolipid biosynthetic process (IMP)